Data on one enzyme class from the literature (BRENDA) (part 1 of 4)
Reaction: succinate semialdehyde + NAD+ + H2O = succinate + NADH + 2 H+

Reaction and mechanism:
- succinate semialdehyde + NAD+ + H2O = succinate + NADH + H+ (compulsory ordered mechanism where NAD+ binds first followed by succinate semialdehyde); Rattus norvegicus [Cash 1977]
- succinate semialdehyde + NAD+ + H2O = succinate + NADH + H+ (compulsory-order mechanism, NAD+ is the first substrate to bind to the enzyme and NADH is the last product to dissociate from it); Rattus norvegicus [Rivett 1981]
- succinate semialdehyde + NAD+ + H2O = succinate + NADH + H+ (sequential ordered Bi-Bi reaction mechanism); Aspergillus niger [Kumar 2015]

Natural substrates and products:
- ALDH5A1 plays an important role as a gamma-aminobutyric acid catabolic enzyme and potentially as a detoxifying enzyme involved in aldehyde scavenging; Homo sapiens [Malaspina 2009]
- deficiency of succinate semialdehyde dehydrogenase is a rare autosomal recessively inherited metabolic disorder that results in acumulation of 4-hydroxybutyrate. Functional analysis of 27 novel disease-causing mutations in patients with SSADH deficiency; Homo sapiens [Akaboshi 2003]
- 4-hydroxy-trans-2-nonenal + NAD+ + H2O -> 4-hydroxy-trans-2-nonenoate + NADH + H+; Mus musculus, Homo sapiens [Kim 2011]
- 4-hydroxy-trans-2-nonenal + NAD+ -> ? (elevated levels of 4-hydroxy-trans-2-nonenal are implicated in the pathogenesis of numerous neurodegenerative disorders. Succinate-semialdehyde dehydrogenase is the predominant oxidizing enzyme for 4-hydroxy-trans-2-nonenal but only contributes a portion of the total oxidizing activity in liver mitochondria); Rattus norvegicus [Murphy 2003]
- succinate semialdehyde + NAD+ + H2O -> succinate + NADH (enzyme is induced by growth on gamma-aminobutyrate); Klebsiella aerogenes, Escherichia coli [Friedrich 1979, Donnelly 1981]
- succinate semialdehyde + NAD+ + H2O -> succinate + NADH (enzyme is induced by succinate semialdehyde, functions in the oxidation of succinate semialdehyde during growth on both 4-hydroxyphenylacetate and 4-aminobutyrate); Klebsiella pneumoniae, Klebsiella pneumoniae M5a1 [Ferrer 1988]
- succinate semialdehyde + NAD+ + H2O -> succinate + NADH (enzyme is involved in the catabolism of the neurotransmitter 4-aminobutyrate); Sus scrofa [Hearl 1984]
- succinate semialdehyde + NAD+ + H2O -> succinate + NADH (enzyme may play an important role, not only in metabolizing succinate semialdehyde but also in oxidation of aromatic aldehydes in the soil environment); Lumbricus rubellus [Koh 1994]
- succinate semialdehyde + NAD+ + H2O -> succinate + NADH (enzyme of agmatine degradation); Klebsiella aerogenes [Friedrich 1979]
- succinate semialdehyde + NAD+ + H2O -> succinate + NADH (induced by pyridine, the enzyme is involved in the degradation of pyridine); Micrococcus luteus [Sims 1986]
- succinate semialdehyde + NAD+ + H2O -> succinate + NADH + 2 H+; Homo sapiens, Aspergillus niger, Aspergillus niger NCIM 565, Mus musculus, Mus musculus C57BL/6 [Puettmann 2013, Kumar 2015, Tamazian 2015, Hujber 2018, Brown 2019]
- succinate semialdehyde + NAD+ + H2O -> succinate + NADH + H+; Mus musculus, Homo sapiens, Arabidopsis thaliana [Jansen 2008, Malaspina 2009, Ludewig 2008, Langendorf 2010, Kim 2011]
- succinate semialdehyde + NAD+ + H2O -> succinate + NADH + H+ (enzyme of the gamma-aminobutyrate shunt required to restrict levels of reactive oxygen intermediates in plants); Arabidopsis sp. [Bouche 2003]
- succinate semialdehyde + NAD+ + H2O => succinate + NADH (last enzyme in catabolism of 4-aminobutyric acid. Human SSADH deficiency results in 4-hydroxybutyric aciduria, an autosomal recessive disorder due to an accumulation of 4-aminobutyric acid and 4-hydroxybutyric acid in the CNS); Homo sapiens [Blasi 2002]
- succinate semialdehyde + NAD+ + H2O => succinate + NADH + H+; Mus musculus, Homo sapiens [Pearl 2009a]

Substrates and products:
- formaldehyde, betaine aldehyde and benzaldehyde can not serve as substrates; Saccharolobus solfataricus [Esser 2013]
- no activity towards 2-methoxybenzaldehyde, 2-nitrobenzaldehyde, 2-carboxybenzaldehyde, 2-tolualdehyde, 4-tolualdehyde, 2-hydroxybenzaldehyde, 4-hydroxybenzaldehyde, 2-phenylacetaldedyde, and glyoxylic acid; Rhipicephalus microplus [Rothacker 2008c]
- no activity towards 2-methoxybenzaldehyde, and 4-tolualdehyde; Mus musculus [Rothacker 2008c]
- no activity with NADP+; Rhipicephalus microplus [Rothacker 2008c]
- no activity with formaldehyde, o-nitrobenzaldehyde, o-carboxybenzaldehyde, o-tolualdehyde, p-tolualdehyde, o-methoxybenzaldehyde, p-methoxybenzaldehyde o-hydroxybenzaldehyde, m-hydroxybenzaldehyde, phenylacetaldehyde and glyoxylic acid; Drosophila melanogaster [Rothacker 2008a]
- no substrate: formaldehyde, acetaldehyde, glyoxal, glyoxalate, propanal, glutaraldehyde, benzaldehyde, and anisaldehyde; Escherichia coli K-12 [Cozzani 1980]
- no substrate: glyoxylic acid, formic acid, formaldehyde, acetaldehyde, glyoxal, furfural and acrolein; Euglena gracilis [Tokunaga 1976]
- 2,5-dioxopentanoate + NAD+ + H2O -> ? (no activity in presence of NADP+); Saccharolobus solfataricus [Esser 2013]
- 2-carboxybenzaldehyde + NAD+ + H2O -> 2-carboxybenzoate + NADH + H+ (about 1% activity compared to succinate semialdehyde); Mus musculus [Rothacker 2008c]
- 2-hydroxybenzaldehyde + NAD+ + H2O -> 2-hydroxybenzoate + NADH + H+ (about 1% activity compared to succinate semialdehyde); Mus musculus [Rothacker 2008c]
- 2-nitrobenzaldehyde + NAD+ + H2O -> 2-nitrobenzoate + NADH + H+ (about 3% activity compared to succinate semialdehyde); Mus musculus [Rothacker 2008c]
- 2-phenylacetaldehyde + NAD+ + H2O -> 2-phenylbenzoate + NADH + H+ (about 5% activity compared to succinate semialdehyde); Mus musculus [Rothacker 2008c]
- 2-tolualdehyde + NAD+ + H2O -> 2-carboxytoluene + NADH + H+ (about 1% activity compared to succinate semialdehyde); Mus musculus [Rothacker 2008c]
- 3-aminopropanal + NAD+ + H2O -> 3-aminopropanoate + NADH + H+ (low activity); Pseudomonas sp. [Callewaert 1973]
- 3-carboxybenzaldehyde + NAD(P)+ + H2O -> 3-carboxybenzoate + NAD(P)H + H+; Ctenocephalides felis, Lucilia cuprina [Rothacker 2008b]
- 3-carboxybenzaldehyde + NAD+ + H2O -> 3-carboxybenzoate + NADH + H+ (about 20% activity compared to succinate semialdehyde); Mus musculus [Rothacker 2008c]
- 3-carboxybenzaldehyde + NAD+ + H2O -> 3-carboxybenzoate + NADH + H+ (about 35% activity compared to succinate semialdehyde); Rhipicephalus microplus [Rothacker 2008c]
- 3-hydroxybenzaldehyde + NAD+ + H2O -> 3-hydroxybenzoate + NADH + H+ (about 1% activity compared to succinate semialdehyde); Mus musculus [Rothacker 2008c]
- 3-hydroxybenzaldehyde + NAD+ + H2O -> 3-hydroxybenzoate + NADH + H+ (about 2% activity compared to succinate semialdehyde); Mus musculus [Rothacker 2008c]
- 3-hydroxybenzaldehyde + NAD+ + H2O -> 3-hydroxybenzoate + NADH + H+ (about 3% activity compared to succinate semialdehyde); Rhipicephalus microplus [Rothacker 2008c]
- 3-methoxy-benzaldehyde + NAD+ + H2O -> 3-methoxy-benzoate + NADH + H+ (about 10% activity compared to succinate semialdehyde); Rhipicephalus microplus [Rothacker 2008c]
- 3-methoxy-benzaldehyde + NAD+ + H2O -> 3-methoxy-benzoate + NADH + H+ (about 5% activity compared to succinate semialdehyde); Mus musculus [Rothacker 2008c]
- 3-methylbenzaldehyde + NAD+ + H2O -> 3-methylbenzoate + NADH + H+ (about 10% activity compared to succinate semialdehyde); Rhipicephalus microplus [Rothacker 2008c]
- 3-methylbenzaldehyde + NAD+ + H2O -> 3-methylbenzoate + NADH + H+ (about 3% activity compared to succinate semialdehyde); Mus musculus [Rothacker 2008c]
- 3-nitrobenzaldehyde + NAD+ + H2O -> 3-nitrobenzoate + NADH + H+ (about 15% activity compared to succinate semialdehyde); Rhipicephalus microplus [Rothacker 2008c]
- 3-nitrobenzaldehyde + NAD+ + H2O -> 3-nitrobenzoate + NADH + H+ (about 20% activity compared to succinate semialdehyde); Mus musculus [Rothacker 2008c]
- 4-aminobutanal + NAD+ + H2O -> 4-aminobutanoate + NADH (low activity); Pseudomonas sp. [Callewaert 1973]
- 4-carboxybenzaldehyde + NAD(P)+ + H2O -> 4-carboxybenzoate + NAD(P)H + H+; Ctenocephalides felis, Lucilia cuprina [Rothacker 2008b]
- 4-carboxybenzaldehyde + NAD+ + H2O -> 4-carboxybenzoate + NADH + H+ (about 10% activity compared to succinate semialdehyde); Mus musculus [Rothacker 2008c]
- 4-carboxybenzaldehyde + NAD+ + H2O -> 4-carboxybenzoate + NADH + H+ (about 65% activity compared to succinate semialdehyde); Rhipicephalus microplus [Rothacker 2008c]
- 4-hydroxy-trans-2-nonenal + NAD+ + H2O -> 4-hydroxy-trans-2-nonenoate + NADH + H+; Rattus norvegicus [Murphy 2003]
- 4-methoxy-benzaldehyde + NAD+ + H2O -> 4-methoxy-benzoate + NADH + H+ (about 1% activity compared to succinate semialdehyde); Mus musculus [Rothacker 2008c]
- 4-methoxy-benzaldehyde + NAD+ + H2O -> 4-methoxy-benzoate + NADH + H+ (about 5% activity compared to succinate semialdehyde); Rhipicephalus microplus [Rothacker 2008c]
- 4-nitrobenzaldehyde + NAD+ + H2O -> 4-nitrobenzoate + NADH + H+ (about 15% activity compared to succinate semialdehyde); Mus musculus [Rothacker 2008c]
- 4-nitrobenzaldehyde + NAD+ + H2O -> 4-nitrobenzoate + NADH + H+ (about 30% activity compared to succinate semialdehyde); Rhipicephalus microplus [Rothacker 2008c]
- acetaldehyde + NAD(P)+ + H2O -> acetate + NAD(P)H + H+; Ctenocephalides felis [Rothacker 2008b]
- acetaldehyde + NAD+ + H2O -> acetate + NADH + H+; Lumbricus rubellus, Azospirillum brasilense, Rattus norvegicus [Koh 1994, Watanabe 2006, Swenby 2009]
- acetaldehyde + NAD+ + H2O -> acetate + NADH + H+ (2.3% of the activity with succinate semialdehyde); Homo sapiens [Ryzlak 1988]
- acetaldehyde + NAD+ + H2O -> acetate + NADH + H+ (about 10% activity compared to succinate semialdehyde); Rhipicephalus microplus [Rothacker 2008c]
- acetaldehyde + NAD+ + H2O -> acetate + NADH + H+ (about 5% activity compared to succinate semialdehyde); Mus musculus [Rothacker 2008c]
- alpha-ketoglutaric semialdehyde + NAD+ + H2O -> alpha-ketoglutarate + NADH; Azospirillum brasilense [Watanabe 2006]
- alpha-ketoglutaric semialdehyde + NADP+ + H2O -> alpha-ketoglutarate + NADPH; Azospirillum brasilense [Watanabe 2006]
- benzaldehyde + NAD(P)+ + H2O -> benzoate + NAD(P)H + H+; Ctenocephalides felis [Rothacker 2008b]
- benzaldehyde + NAD+ + H2O -> benzoate + NADH + H+; Lumbricus rubellus [Koh 1994]
- benzaldehyde + NAD+ + H2O -> benzoate + NADH + H+ (about 30% activity compared to succinate semialdehyde); Rhipicephalus microplus [Rothacker 2008c]
- benzaldehyde + NAD+ + H2O -> benzoate + NADH + H+ (about 5% activity compared to succinate semialdehyde); Mus musculus [Rothacker 2008c]
- betaine aldehyde + NAD+ + H2O -> 2-trimethylammonioacetate + NADH; Azospirillum brasilense [Watanabe 2006]
- butanal + NAD(P)+ + H2O -> butanoate + NAD(P)H + H+; Ctenocephalides felis [Rothacker 2008b]
- butanaldehyde + NAD+ + H2O -> butanoate + NADH; Azospirillum brasilense [Watanabe 2006]
- formaldehyde + NAD+ + H2O -> formate + NADH; Azospirillum brasilense [Watanabe 2006]
- glutaraldehyde + NAD+ + H2O -> glutarate + NADH; Azospirillum brasilense [Watanabe 2006]
- glutaric semialdehyde + NAD+ + H2O -> glutarate + NADH (13% of the activity with succinate semialdehyde); Homo sapiens [Ryzlak 1988]
- glutaric semialdehyde + NAD+ + H2O -> glutarate + NADH (25% of the activity with succinate semialdehyde); Sus scrofa [Blaner 1980]
- glyceraldehyde + NAD+ + H2O -> glycerate + NADH; Azospirillum brasilense [Watanabe 2006]
- glycoaldehyde + NAD+ + H2O -> glycolate + NADH; Azospirillum brasilense [Watanabe 2006]
- glyoxylic acid + NAD+ + H2O -> 2-phenylbenzoate + NADH + H+ (about 1% activity compared to succinate semialdehyde); Mus musculus [Rothacker 2008c]
- heptanaldehyde + NAD+ + H2O -> heptanoate + NADH; Azospirillum brasilense [Watanabe 2006]
- hexanaldehyde + NAD+ + H2O -> hexanoate + NADH; Azospirillum brasilense [Watanabe 2006]
- iso-butanal + NAD+ + H2O -> ? + NADH + H+ (less than 10% activity compared to succinate semialdehyde); Mus musculus [Rothacker 2008c]
- iso-butanal + NAD+ + H2O -> isobutanoate + NADH + H+ (less than 10% activity compared to succinate semialdehyde); Rhipicephalus microplus [Rothacker 2008c]
- iso-pentanal + NAD+ + H2O -> ? + NADH + H+ (about 2% activity compared to succinate semialdehyde); Mus musculus [Rothacker 2008c]
- iso-pentanal + NAD+ + H2O -> isopentanoate + NADH + H+ (less than 5% activity compared to succinate semialdehyde); Rhipicephalus microplus [Rothacker 2008c]
- isobutyraldehyde + NAD+ + H2O -> isobutyrate + NADH + H+; Azospirillum brasilense [Watanabe 2006]
- m-carboxybenzaldehyde + NAD+ + H2O -> m-carboxybenzoate + NADH + H+; Drosophila melanogaster [Rothacker 2008a]
- m-methylcarboxybenzaldehyde + NAD+ + H2O -> m-methylcarboxybenzoate + NADH + H+; Drosophila melanogaster [Rothacker 2008a]
- m-nitrobenzaldehyde + NAD+ + H2O -> m-nitrobenzoate + NADH (4.3% of the activity with succinate semialdehyde); Homo sapiens [Ryzlak 1988]
- malonate semialdehyde + NAD+ + H2O -> malonate + NADH + 2 H+ (3.8% of the activity with succinate semialdehyde); Euglena gracilis [Tokunaga 1976]
- methyl 3-formylbenzoate + NAD+ + H2O -> 3-(methoxycarbonyl)benzoate + NADH + H+ (about 20% activity compared to succinate semialdehyde); Mus musculus [Rothacker 2008c]
- methyl 3-formylbenzoate + NAD+ + H2O -> 3-(methoxycarbonyl)benzoate + NADH + H+ (about 45% activity compared to succinate semialdehyde); Rhipicephalus microplus [Rothacker 2008c]
- methyl 4-formylbenzoate + NAD+ + H2O -> 4-(methoxycarbonyl)benzoate + NADH + H+ (about 15% activity compared to succinate semialdehyde); Mus musculus [Rothacker 2008c]
- methyl 4-formylbenzoate + NAD+ + H2O -> 4-(methoxycarbonyl)benzoate + NADH + H+ (about 30% activity compared to succinate semialdehyde); Rhipicephalus microplus [Rothacker 2008c]
- n-butanal + NAD+ + H2O -> butanoate + NADH + H+; Drosophila melanogaster [Rothacker 2008a]
- n-butanal + NAD+ + H2O -> butanoate + NADH + H+ (about 10% activity compared to succinate semialdehyde); Mus musculus [Rothacker 2008c]
- n-butanal + NAD+ + H2O -> butanoate + NADH + H+ (less than 60% activity compared to succinate semialdehyde); Rhipicephalus microplus [Rothacker 2008c]
- n-butanal + NAD+ + H2O -> butanoic acid + NADH + 2 H+ (about 11% of the rate with succinic semialdehyde); Escherichia coli K-12 [Cozzani 1980]
- n-hexanal + NAD+ + H2O -> hexanoate + NADH + H+; Drosophila melanogaster [Rothacker 2008a]
- n-hexanal + NAD+ + H2O -> hexanoate + NADH + H+ (about 110% activity compared to succinate semialdehyde); Rhipicephalus microplus [Rothacker 2008c]
- n-hexanal + NAD+ + H2O -> hexanoate + NADH + H+ (less than 10% activity compared to succinate semialdehyde); Mus musculus [Rothacker 2008c]
- n-octanal + NAD+ + H2O -> n-octanoate + NADH + H+; Drosophila melanogaster [Rothacker 2008a]
- n-octanal + NAD+ + H2O -> n-octanoate + NADH + H+ (less than 10% activity compared to succinate semialdehyde); Mus musculus [Rothacker 2008c]
- n-octanal + NAD+ + H2O -> n-octanoate + NADH + H+ (less than 80% activity compared to succinate semialdehyde); Rhipicephalus microplus [Rothacker 2008c]
- n-pentanal + NAD+ + H2O -> n-pentanoate + NADH + H+; Drosophila melanogaster [Rothacker 2008a]
- n-pentanal + NAD+ + H2O -> n-pentanoate + NADH + H+ (100% activity); Rhipicephalus microplus [Rothacker 2008c]
- n-pentanal + NAD+ + H2O -> n-pentanoate + NADH + H+ (less than 20% activity compared to succinate semialdehyde); Mus musculus [Rothacker 2008c]
- octanaldehyde + NAD+ + H2O -> octanoate + NADH; Azospirillum brasilense [Watanabe 2006]
- p-nitrobenzaldehyde + NAD+ + H2O -> p-nitrobenzoate + NADH; Lumbricus rubellus [Koh 1994]
- p-nitrobenzaldehyde + NAD+ + H2O -> p-nitrobenzoate + NADH (6.5% of the activity with succinate semialdehyde); Homo sapiens [Ryzlak 1988]
- pentanal + NAD(P)+ + H2O -> pentanoate + NAD(P)H + H+; Ctenocephalides felis, Lucilia cuprina [Rothacker 2008b]
- pentanaldehyde + NAD+ + H2O -> pentanoate + NADH; Azospirillum brasilense [Watanabe 2006]
- propanal + NAD(P)+ + H2O -> propanoate + NAD(P)H + H+; Ctenocephalides felis [Rothacker 2008b]
- propanal + NAD+ + H2O -> propanoate + NADH + H+ (less than 10% activity compared to succinate semialdehyde); Mus musculus [Rothacker 2008c]
- propanal + NAD+ + H2O -> propanoate + NADH + H+ (less than 20% activity compared to succinate semialdehyde); Rhipicephalus microplus [Rothacker 2008c]
- propanaldehyde + NAD+ + H2O -> propanoate + NADH; Azospirillum brasilense [Watanabe 2006]
- propionaldehyde + NAD+ + H2O -> propionate + NADH; Lumbricus rubellus [Koh 1994]
- propionaldehyde + NAD+ + H2O -> propionate + NADH (5% of the activity with succinate semialdehyde); Homo sapiens [Ryzlak 1988]
- succinate semialdehyde + 3-acetylpyridine adenine dinucleotide + H2O <=> succinate + reduced 3-acetylpyridine adenine dinucleotide + H+; Rattus norvegicus [Rivett 1981]
- succinate semialdehyde + NAD(P)+ + H2O -> succinate + NAD(P)H + H+; Ctenocephalides felis, Lucilia cuprina [Rothacker 2008b]
- succinate semialdehyde + NAD(P)+ + H2O -> succinate + NAD(P)H + H+ (cysteine 311 and glutamic acid 277 are likely candidates for the active site residues directly involved in catalysis); Drosophila melanogaster [Rothacker 2008a]
- succinate semialdehyde + NAD+ + H2O -> succinate + NADH; Klebsiella aerogenes, Bos taurus, Solanum tuberosum, Hordeum vulgare subsp. vulgare, Homo sapiens, Klebsiella pneumoniae, Klebsiella pneumoniae M5a1, Escherichia coli, Micrococcus luteus, Sus scrofa, Rattus norvegicus, Triticum turgidum subsp. durum, Pseudomonas sp., Aspergillus niger, Platyrrhini, Lumbricus rubellus, Arabidopsis sp., Azospirillum brasilense [Friedrich 1979, Choi 2001, Satya Narayan 1989, Yamaura 1988, Ryzlak 1988, Ferrer 1988, Marek 1988, Sims 1986, Hearl 1984, Rivett 1981, Donnelly 1981, Blaner 1980, Lai 1979, Blaner 1979, Galleschi 1978, Cash 1978, Callewaert 1973, Rosemblatt 1973, Kumar 1998, Albers 1961, Koh 1994, Chambliss 1995a, Busch 1999, Chambliss 1995b, Watanabe 2006]
- succinate semialdehyde + NAD+ + H2O -> succinate + NADH; further papers [Kang 2005]
- succinate semialdehyde + NAD+ + H2O -> succinate + NADH + 2 H+; Euglena gracilis, Escherichia coli K-12 [Tokunaga 1976, Cozzani 1980]
- succinate semialdehyde + NAD+ + H2O -> succinate + NADH + 2 H+ (no activity in presence of NADP+); Saccharolobus solfataricus [Esser 2013]
- succinate semialdehyde + NAD+ + H2O -> succinate + NADH + 2 H+ (the enzyme is specific for the substrates); Aspergillus niger, Aspergillus niger NCIM 565 [Kumar 2015]

Enzyme: EC 1.2.1.24: succinate-semialdehyde dehydrogenase (NAD+).
Class: Oxidoreductases > Acting on the aldehyde or oxo group of donors > With NAD+ or NADP+ as acceptor
Synonyms: aldehyde dehydrogenase 5a1, ALDH5A, ALDH5A1, alphaKGSA dehydrogenase, dehydrogenase, succinate semialdehyde, NAD(+)-dependent succinic semialdehyde dehydrogenase, SSADH, SSADH-I, SSADH/ALDH5A1, SSALDH, SSO1629, succinate semialdehyde dehydrogenase, succinate semialdehyde:NAD+ oxidoreductase, succinic semialdehyde dehydrogenase, succinyl semialdehyde dehydrogenase, YneI dehydrogenase
BRENDA pathways: acetate fermentation; aerobic toluene degradation; alanine metabolism; degradation of pentoses; glutamate and glutamine metabolism; glycine betaine biosynthesis; non-pathway related; octane oxidation; proline metabolism; propanol degradation
KEGG pathways: Alanine, aspartate and glutamate metabolism; Aminobenzoate degradation; Arginine and proline metabolism; Ascorbate and aldarate metabolism; Biosynthesis of secondary metabolites; Butanoate metabolism; Chloroalkane and chloroalkene degradation; Glycine, serine and threonine metabolism; Glycolysis / Gluconeogenesis; Glyoxylate and dicarboxylate metabolism; Methane metabolism; Microbial metabolism in diverse environments; Naphthalene degradation; Nicotinate and nicotinamide metabolism; Pantothenate and CoA biosynthesis; Pentose and glucuronate interconversions; Polycyclic aromatic hydrocarbon degradation; Pyruvate metabolism; Tyrosine metabolism; beta-Alanine metabolism
MetaCyc pathways: 1,3-dimethylbenzene degradation to 3-methylbenzoate; 4-aminobutanoate degradation I; 4-aminobutanoate degradation II; 4-aminobutanoate degradation III; 4-aminobutanoate degradation IV; 4-hydroxyphenylacetate degradation; 4-nitrotoluene degradation I; 4-toluenecarboxylate degradation; D-arabinose degradation II; D-arabinose degradation III; D-galactarate degradation II; D-galacturonate degradation II; D-glucarate degradation II; D-glucuronate degradation II; D-phenylglycine degradation; D-xylose degradation III; D-xylose degradation V; GABA shunt I; GABA shunt II; L-arabinose degradation III; L-arginine degradation I (arginase pathway); L-lyxonate degradation; L-proline degradation I; N-methylpyrrolidone degradation; TCA cycle IV (2-oxoglutarate decarboxylase); benzoate biosynthesis II (CoA-independent, non-beta-oxidative); benzoate biosynthesis III (CoA-dependent, non-beta-oxidative); beta-alanine biosynthesis I; beta-alanine biosynthesis IV; carbaryl degradation; choline degradation I; choline degradation IV; cytosolic NADPH production (yeast); ethanol degradation II; ethanol degradation III; ethanol degradation IV; ethene biosynthesis II (microbes); ethylene glycol degradation; formaldehyde oxidation IV (thiol-independent); glycine betaine biosynthesis I (Gram-negative bacteria); glycine betaine biosynthesis II (Gram-positive bacteria); glycine betaine biosynthesis III (plants); hypotaurine degradation; isopropylamine degradation; mandelate degradation I; methanol oxidation to carbon dioxide; naphthalene degradation (aerobic); nicotine degradation I (pyridine pathway); nicotine degradation II (pyrrolidine pathway); octane oxidation; putrescine degradation I; putrescine degradation IV; putrescine degradation V; pyruvate fermentation to acetate VIII; salicin biosynthesis; salicortin biosynthesis; toluene degradation to benzoate; trans-4-hydroxy-L-proline degradation II
Protein:
- Klebsiella aerogenes, Euglena gracilis, Bos taurus, Solanum tuberosum, Hordeum vulgare subsp. vulgare, Homo sapiens, Micrococcus luteus, Sus scrofa, Triticum turgidum subsp. durum, Rattus norvegicus, Pseudomonas sp., Aspergillus niger, Platyrrhini, Lumbricus rubellus, Arabidopsis sp., Ctenocephalides felis, Escherichia coli, Escherichia coli BW25113, Mus musculus, Rhipicephalus microplus, Escherichia coli K-12 [Friedrich 1979, Tokunaga 1976, Choi 2001, Satya Narayan 1989, Yamaura 1988, Ryzlak 1988, Sims 1986, Hearl 1984, Galleschi 1983, Rivett 1981, Blaner 1980, Lai 1979, Blaner 1979, Galleschi 1978, Cash 1978, Cash 1977, Callewaert 1973, Rosemblatt 1973, Kumar 1998, Albers 1961, Koh 1994, Chambliss 1995a, Busch 1999, Chambliss 1995b, Nguyen 2003]
- further papers [Lee 2004, Murphy 2003, Bouche 2003, Blasi 2006, Kang 2005, Rothacker 2008b, Fuhrer 2007, Jansen 2008, Swenby 2009, Knerr 2008, Stewart 2008, Nylen 2008, Malaspina 2009, Pearl 2009a, Kratz 2009, Di Rosa 2009, Rothacker 2008c, Pearl 2009b, Cozzani 1980, Kim 2011]
- K-12; Escherichia coli [Marek 1988, Donnelly 1981]
- M5a1; Klebsiella pneumoniae, Klebsiella pneumoniae M5a1 [Ferrer 1988]
- single nucleotide polymorphism in the coding sequence as well as in the exons and the 5'-regulatory region of the succinic semialdehyde dehydrogenase gene can not be related to idiopathic generalized epilepsy or abnormal photoparoxysomal response; Homo sapiens [Lorenz 2006]
- ALDH5A1 (P51649); Homo sapiens [Akaboshi 2003, Marchitti 2007, Leone 2007, Langendorf 2010, Kim 2011, Puettmann 2013, Tamazian 2015, Hujber 2018]
- ALDH5A1 (Q3MSM3); Hylobates lar [Blasi 2006]
- ALDH5A1 (Q3MSM4); Pan paniscus [Blasi 2006]
- ALDH5A1 (Q6A2H0); Pan troglodytes [Blasi 2006]
- ALDH5A1 (Q6A2H1); Gorilla gorilla [Blasi 2006]
- ALDH5A1 (Q6A2H2); Pongo abelii, Pongo pygmaeus pygmaeus [Blasi 2006]
- Aldh5a1 (Q8BWF0); Mus musculus, Mus musculus C57BL/6 [Sauer 2007, Rothacker 2008c, Brown 2019]
- ALDH5A1 (Q8N3W7) (complete sequence of cDNA clone H46643 with C538/transition; naturally occuring missense variants, which may significantly contribute to inter-individual variation of SSADH activity, possibly influencing endogenous level of 4-aminobutyric acid and 4-hydroxybutyric acid); Homo sapiens [Blasi 2002]
- ALDH5F1 (Q9SAK4); Arabidopsis thaliana [Ludewig 2008]
- An15g01740 (A2R4V5); Aspergillus niger, Aspergillus niger NCIM 565 [Kumar 2015]
- araE (Q1JUP4); Azospirillum brasilense [Watanabe 2006]
- gapN-1 (Q97XS9); Saccharolobus solfataricus [Esser 2013]
- ssadh (B0JFD4); Lucilia cuprina [Rothacker 2008b]
- Ssadh (Q9VBP6); Drosophila melanogaster [Rothacker 2008a]

References:
[Friedrich 1979] Friedrich, B.; Magasanik, B. Enzymes of agmatine degradation and the control of their synthesis in Klebsiella aerogenes (1979), J. Bacteriol., 137, 1127-1133.
[Tokunaga 1976] Tokunaga, M.; Nakano, Y.; Kitaoka, S. Separation and properties of the NAD-linked and NADP-linked isozymes of succinic semialdehyde dehydrogenase in Euglena gracilis z (1976), Biochim. Biophys. Acta, 429, 55-62.
[Choi 2001] Choi, S.Y.; Bahn, J.H.; Lee, B.R.; Jeon, S.G.; Jang, J.S.; Kim, C.K.; Jin, L.H.; Kim, K.H.; Park, J.S.; Park, J.; Cho, S.W. Brain succinic semialdehyde dehydrogenase: identification of reactive lysyl residues labeled with pyridoxal-5'-phosphate (2001), J. Neurochem., 76, 919-925.
[Satya Narayan 1989] Satya Narayan, V.; Madhusudanan Nair, P. Potato tuber succinate semialdehyde dehydrogenase: purification and characterization (1989), Arch. Biochem. Biophys., 275, 469-477.
[Yamaura 1988] Yamaura, I.; Matsumoto, T.; Funatsu, M.; Shinohara, T. Purification and some properties of succinic semialdehyde dehydrogenase from barley seeds (1988), Agric. Biol. Chem., 52, 2929-2930.
[Ryzlak 1988] Ryzlak, M.T.; Pietruszko, R. Human brain high Km aldehyde dehydrogenase: purification, characterization, and identification as NAD+-dependent succinic semialdehyde dehydrogenase (1988), Arch. Biochem. Biophys., 266, 386-396.
[Ferrer 1988] Ferrer, E.; Cooper, R.A. a single succinic semialdehyde dehydrogenase is involved in 4-hydroxyphenylacetate and 4-aminobutyrate catabolism in Klebsiella pneumoniae M5a1 (1988), FEMS Microbiol. Lett., 52, 161-164.
[Marek 1988] Marek, L.E.; Henson, J.M. Cloning and expression of the Escherichia coli K-12 sad gene (1988), J. Bacteriol., 170, 991-994.
[Sims 1986] Sims, G.K.; Sommers, L.E.; Konopka, A. Degradation of pyridine by Micrococcus luteus isolated from soil (1986), Appl. Environ. Microbiol., 51, 963-968.
[Hearl 1984] Hearl, W.G.; Churchich, J.E. Interactions between 4-aminobutyrate aminotransferase and succinic semialdehyde dehydrogenase, two mitochondrial enzymes (1984), J. Biol. Chem., 259, 11459-11463.
[Galleschi 1983] Galleschi, L.; Nocchi, C.; Floris, C.; Bedini, G.; Anguillesi, M.C.; Grilli, I. Succinic semialdehyde dehydrogenase in higher plants: purification and properties of the enzyme from Triticum durum embryos (1983), Biochem. Physiol. Pflanz., 178, 645-651.
[Rivett 1981] Rivett, A.J.; Tipton, K.F. Kinetic studies with rat-brain succinic-semialdehyde dehydrogenase (1981), Eur. J. Biochem., 117, 187-193.
[Donnelly 1981] Donnelly, M.I.; Cooper, R.A. Two succinic semialdehyde dehydrogenases are induced when Escherichia coli K-12 is grown on gamma-aminobutyrate (1981), J. Bacteriol., 145, 1425-1427.
[Blaner 1980] Blaner, W.S.; Churchich, J.E. The binding of NADH to succinic semialdehyde dehydrogenase (1980), Eur. J. Biochem., 109, 431-437.
[Lai 1979] Lai, J.C.K.; Clark, J.B. Preparation of synaptic and nonsynaptic mitochondria from mammalian brain (1979), Methods Enzymol., 55, 51-60.
[Blaner 1979] Blaner, W.S.; Churchich, J. Succinic semialdehyde dehydrogenase. Reactivity of lysyl residues (1979), J. Biol. Chem., 254, 1794-1798.
[Galleschi 1978] Galleschi, L.; Tozzi, M.G.; Cozzani, I.; Floris, C. Succinic semialdehyde dehydrogenase of wheat grain (1978), Planta, 142, 175-180.
[Cash 1978] Cash, C.D.; Maitre, M.; Ossola, L.; Mandel, P. Purification and properties of two succinate semialdehyde dehydrogenases from human brain (1978), Biochim. Biophys. Acta, 524, 26-36.
[Cash 1977] Cash, C.; Ciesielski, L.; Maitre, M.; Mandel, P. Purification and properties of rat brain succinic semialdehyde dehydrogenase (1977), Biochimie, 59, 257-268.
[Callewaert 1973] Callewaert, D.M.; Rosemblatt, M.S.; Suzuki, K.; Tchen, T.T. Succinic semialdehyde dehydrogenase from a Pseudomonas species. I. Purification and chemical properties (1973), J. Biol. Chem., 248, 6009-6013.
[Rosemblatt 1973] Rosemblatt, M.S.; Callewaert, D.M.; Tchen, T.T. Succinic semialdehyde dehydrogenase from a Pseudomonas species. II. Physical and immunochemical properties of the enzyme (1973), J. Biol. Chem., 248, 6014-6018.
[Kumar 1998] Kumar, S.; Punekar, N.S. Inhibition of succinic semialdehyde dehydrogenase by N-formylglycine (1998), J. Enzyme Inhib., 13, 369-376.
[Albers 1961] Albers, R.W.; Koval, G.J. Succinic semialdehyde dehydrogenase: purification and properties of the enzyme from monkey brain (1961), Biochim. Biophys. Acta, 52, 29-35.
[Koh 1994] Koh, Y.S.; Joo, C.N.; Choi, S.Y.; Kim, D.S. Purification and properties of succinic semialdehyde dehydrogenase from Lumbricus rubellus (1994), Korean Biochem. J., 27, 75-79.
[Chambliss 1995a] Chambliss, K.L.; Caudle, D.L.; Hinson, D.D.; Moomaw, C.R.; Slaughter, C.A.; Jakobs, C.; Gibson, K.M. Molecular cloning of the mature NAD(+)-dependent succinic semialdehyde dehydrogenase from rat and human. cDNA isolation, evolutionary homology, and tissue expression (1995), J. Biol. Chem., 270, 461-467.
[Busch 1999] Busch, K.B.; Fromm, H. Plant succinic semialdehyde dehydrogenase. Cloning, purification, localization in mitochondria, and regulation by adenine nucleotides (1999), Plant Physiol., 121, 589-597.
[Chambliss 1995b] Chambliss, K.L.; Zhang, Y.A.; Rossier, E.; Vollmer, B.; Gibson, K.M. Enzymatic and immunologic identification of succinic semialdehyde dehydrogenase in rat and human neural and nonneural tissues (1995), J. Neurochem., 65, 851-855.
[Nguyen 2003] Nguyen, E.; Picklo, M.J., Sr. Inhibition of succinic semialdehyde dehydrogenase activity by alkenal products of lipid peroxidation (2003), Biochim. Biophys. Acta, 1637, 107-112.
[Lee 2004] Lee, B.R.; Kim, D.W.; Hong, J.W.; Eum, W.S.; Choi, H.S.; Choi, S.H.; Kim, S.Y.; An, J.J.; Ahn, J.Y.; Kwon, O.S.; Kang, T.C.; Won, M.H.; Cho, S.W.; Lee, K.S.; Park, J.; Choi, S.Y. Brain succinic semialdehyde dehydrogenase. Reactions of sulfhydryl residues connected with catalytic activity (2004), Eur. J. Biochem., 271, 4903-4908.
[Akaboshi 2003] Akaboshi, S.; Hogema, B.M.; Novelletto, A.; Malaspina, P.; Salomons, G.S.; Maropoulos, G.D.; Jakobs, C.; Grompe, M.; Gibson, K.M. Mutational spectrum of the succinate semialdehyde dehydrogenase (ALDH5A1) gene and functional analysis of 27 novel disease-causing mutations in patients with SSADH deficiency (2003), Hum. Mutat., 22, 442-450.
[Murphy 2003] Murphy, T.C.; Amarnath, V.; Gibson, K.M.; Picklo, M.J., Sr. Oxidation of 4-hydroxy-2-nonenal by succinic semialdehyde dehydrogenase (ALDH5A) (2003), J. Neurochem., 86, 298-305.
[Blasi 2002] Blasi, P.; Boyl, P.P.; Ledda, M.; Novelletto, A.; Gibson, K.M.; Jakobs, C.; Hogema, B.; Akaboshi, S.; Loreni, F.; Malaspina, P. Structure of human succinic semialdehyde dehydrogenase gene: identification of promoter region and alternatively processed isoforms (2002), Mol. Genet. Metab., 76, 348-362.
[Bouche 2003] Bouche, N.; Fait, A.; Bouchez, D.; Moller, S.G.; Fromm, H. Mitochondrial succinic-semialdehyde dehydrogenase of the gamma-aminobutyrate shunt is required to restrict levels of reactive oxygen intermediates in plants (2003), Proc. Natl. Acad. Sci. USA, 100, 6843-6848.
[Watanabe 2006] Watanabe, S.; Kodaki, T.; Makino, K. A novel alpha-ketoglutaric semialdehyde dehydrogenase: evolutionary insight into an alternative pathway of bacterial L-arabinose metabolism (2006), J. Biol. Chem., 281, 28876-28888.
[Blasi 2006] Blasi, P.; Palmerio, F.; Aiello, A.; Rocchi, M.; Malaspina, P.; Novelletto, A. SSADH variation in primates: intra- and interspecific data on a gene with a potential role in human cognitive functions (2006), J. Mol. Evol., 63, 54-68.
[Lorenz 2006] Lorenz, S.; Heils, A.; Taylor, K.P.; Gehrmann, A.; Muhle, H.; Gresch, M.; Becker, T.; Tauer, U.; Stephani, U.; Sander, T. Candidate gene analysis of the succinic semialdehyde dehydrogenase gene (ALDH5A1) in patients with idiopathic generalized epilepsy and photosensitivity (2006), Neurosci. Lett., 397, 234-239.
[Kang 2005] Kang, J.H.; Park, Y.B.; Huh, T.L.; Lee, W.H.; Choi, M.S.; Kwon, O.S. High-level expression and characterization of the recombinant enzyme, and tissue distribution of human succinic semialdehyde dehydrogenase (2005), Protein Expr. Purif., 44, 16-22.
[Marchitti 2007] Marchitti, S.A.; Deitrich, R.A.; Vasiliou, V. Neurotoxicity and metabolism of the catecholamine-derived 3,4-dihydroxyphenylacetaldehyde and 3,4-dihydroxyphenylglycolaldehyde: the role of aldehyde dehydrogenase (2007), Pharmacol. Rev., 59, 125-150.
[Leone 2007] Leone, O.; Blasi, P.; Palmerio, F.; Kozlov, A.I.; Malaspina, P.; Novelletto, A. A human derived SSADH coding variant is replacing the ancestral allele shared with primates (2007), Ann. Hum. Biol., 33, 593-603.
[Rothacker 2008a] Rothacker, B.; Ilg, T. Functional characterization of a Drosophila melanogaster succinic semialdehyde dehydrogenase and a non-specific aldehyde dehydrogenase (2008), Insect Biochem. Mol. Biol., 38, 354-366.
[Rothacker 2008b] Rothacker, B.; Werr, M.; Ilg, T. Molecular cloning, partial genomic structure and functional characterization of succinic semialdehyde dehydrogenase genes from the parasitic insects Lucilia cuprina and Ctenocephalides felis (2008), Insect Mol. Biol., 17, 279-291.
[Fuhrer 2007] Fuhrer, T.; Chen, L.; Sauer, U.; Vitkup, D. Computational prediction and experimental verification of the gene encoding the NAD+/NADP+-dependent succinate semialdehyde dehydrogenase in Escherichia coli (2007), J. Bacteriol., 189, 8073-8078.
[Sauer 2007] Sauer, S.W.; Koelker, S.; Hoffmann, G.F.; Ten Brink, H.J.; Jakobs, C.; Gibson, K.M.; Okun, J.G. Enzymatic and metabolic evidence for a region specific mitochondrial dysfunction in brains of murine succinic semialdehyde dehydrogenase deficiency (Aldh5a1-/- mice) (2007), Neurochem. Int., 50, 653-659.
[Jansen 2008] Jansen, E.E.; Struys, E.; Jakobs, C.; Hager, E.; Snead, O.C.; Gibson, K.M. Neurotransmitter alterations in embryonic succinate semialdehyde dehydrogenase (SSADH) deficiency suggest a heightened excitatory state during development (2008), BMC Dev. Biol., 8, 112.
[Swenby 2009] Swenby, N.P.; Picklo, M.J. The conserved R166 residue of ALDH5A (succinic semialdehyde dehydrogenase) has multiple functional roles (2009), Chem. Biol. Interact., 178, 70-74.
[Knerr 2008] Knerr, I.; Gibson, K.M.; Jakobs, C.; Pearl, P.L. Neuropsychiatric morbidity in adolescent and adult succinic semialdehyde dehydrogenase deficiency patients (2008), CNS Spectr., 13, 598-605.
[Stewart 2008] Stewart, L.S.; Nylen, K.J.; Persinger, M.A.; Cortez, M.A.; Gibson, K.M.; Snead, O.C. Circadian distribution of generalized tonic-clonic seizures associated with murine succinic semialdehyde dehydrogenase deficiency, a disorder of GABA metabolism (2008), Epilepsy Behav., 13, 290-294.
[Nylen 2008] Nylen, K.; Velazquez, J.L.; Likhodii, S.S.; Cortez, M.A.; Shen, L.; Leshchenko, Y.; Adeli, K.; Gibson, K.M.; Burnham, W.M.; Snead, O.C. A ketogenic diet rescues the murine succinic semialdehyde dehydrogenase deficient phenotype (2008), Exp. Neurol., 210, 449-457.
[Malaspina 2009] Malaspina, P.; Picklo, M.J.; Jakobs, C.; Snead, O.C.; Gibson, K.M. Comparative genomics of aldehyde dehydrogenase 5a1 (succinate semialdehyde dehydrogenase) and accumulation of gamma-hydroxybutyrate associated with its deficiency (2009), Hum. Genomics, 3, 106-120.
[Pearl 2009a] Pearl, P.L.; Gibson, K.M.; Cortez, M.A.; Wu, Y.; Carter Snead, O.; Knerr, I.; Forester, K.; Pettiford, J.M.; Jakobs, C.; Theodore, W.H. Succinic semialdehyde dehydrogenase deficiency: lessons from mice and men (2009), J. Inherit. Metab. Dis., 32, 343-352.
[Kratz 2009] Kratz, S.V. Sensory integration intervention: historical concepts, treatment strategies and clinical experiences in three patients with succinic semialdehyde dehydrogenase (SSADH) deficiency (2009), J. Inherit. Metab. Dis., 32, 353-360.
[Di Rosa 2009] Di Rosa, G.; Malaspina, P.; Blasi, P.; Dionisi-Vici, C.; Rizzo, C.; Tortorella, G.; Crutchfield, S.R.; Gibson, K.M. Visual evoked potentials in succinate semialdehyde dehydrogenase (SSADH) deficiency (2009), J. Inherit. Metab. Dis., 32, S201-S205.
[Rothacker 2008c] Rothacker, B.; Werr, M.; Ilg, T. Succinic semialdehyde dehydrogenase from the parasitic cattle tick Rhipicephalus microplus: gene identification, biochemical characterization and comparison with the mouse ortholog (2008), Mol. Biochem. Parasitol., 161, 32-43.
[Pearl 2009b] Pearl, P.L.; Gibson, K.M.; Quezado, Z.; Dustin, I.; Taylor, J.; Trzcinski, S.; Schreiber, J.; Forester, K.; Reeves-Tyer, P.; Liew, C.; Shamim, S.; Herscovitch, P.; Carson, R.; Butman, J.; Jakobs, C.; Theodore, W. Decreased GABA-A binding on FMZ-PET in succinic semialdehyde dehydrogenase deficiency (2009), Neurology, 73, 423-429.
[Ludewig 2008] Ludewig, F.; Hueser, A.; Fromm, H.; Beauclair, L.; Bouche, N. Mutants of GABA transaminase (POP2) suppress the severe phenotype of succinic semialdehyde dehydrogenase (ssadh) mutants in Arabidopsis (2008), PLoS ONE, 3, e3383.
[Cozzani 1980] Cozzani, I.; Fazio, A.M.; Felici, E.; Barletta, G. Separation and characterization of NAD- and NADP-specific succinate-semialdehyde dehydrogenase from Escherichia coli K-12 3300 (1980), Biochim. Biophys. Acta, 613, 309-317.
[Langendorf 2010] Langendorf, C.G.; Key, T.L.; Fenalti, G.; Kan, W.T.; Buckle, A.M.; Caradoc-Davies, T.; Tuck, K.L.; Law, R.H.; Whisstock, J.C. The X-ray crystal structure of Escherichia coli succinic semialdehyde dehydrogenase; structural insights into NADP+/enzyme interactions (2010), PLoS One, 5, e9280.
[Kim 2011] Kim, K.J.; Pearl, P.; Jensen, K.; Snead, O.C.; Malaspina, P.; Jakobs, C.; Gibson, K.M. Succinic semialdehyde dehydrogenase (SSADH): biochemical-molecular-clinical disease mechanisms, redox regulation and functional significance (2011), Antioxid. Redox Signal., 15, 691-718.
[Esser 2013] Esser, D.; Kouril, T.; Talfournier, F.; Polkowska, J.; Schrader, T.; Bräsen, C.; Siebers, B. Unraveling the function of paralogs of the aldehyde dehydrogenase super family from Sulfolobus solfataricus (2013), Extremophiles, 17, 205-216.
[Puettmann 2013] Puettmann, L.; Stehr, H.; Garshasbi, M.; Hu, H.; Kahrizi, K.; Lipkowitz, B.; Jamali, P.; Tzschach, A.; Najmabadi, H.; Ropers, H.H.; Musante, L.; Kuss, A.W. A novel ALDH5A1 mutation is associated with succinic semialdehyde dehydrogenase deficiency and severe intellectual disability in an Iranian family (2013), Am. J. Med. Genet. A, 161A, 1915-1922 .
[Kumar 2015] Kumar, S.; Kumar, S.; Punekar, N.S. Characterization of succinic semialdehyde dehydrogenase from Aspergillus niger (2015), Indian J. Exp. Biol., 53, 67-74 .
[Tamazian 2015] Tamazian, G.; Ho Chang, J.; Knyazev, S.; Stepanov, E.; Kim, K.J.; Porozov, Y. Modeling conformational redox-switch modulation of human succinic semialdehyde dehydrogenase (2015), Proteins, 83, 2217-2229 .
[Hujber 2018] Hujber, Z.; Horvath, G.; Petoevari, G.; Krencz, I.; Danko, T.; Meszaros, K.; Rajnai, H.; Szoboszlai, N.; Leenders, W.P.J.; Jeney, A.; Tretter, L.; Sebestyen, A. GABA, glutamine, glutamate oxidation and succinic semialdehyde dehydrogenase expression in human gliomas (2018), J. Exp. Clin. Cancer Res., 37, 271 .
[Brown 2019] Brown, M.N.; Walters, D.C.; Schmidt, M.A.; Hill, J.; McConnell, A.; Jansen, E.E.W.; Salomons, G.S.; Arning, E.; Bottiglieri, T.; Gibson, K.M.; Roullet, J.B. Maternal glutamine supplementation in murine succinic semialdehyde dehydrogenase deficiency, a disorder of gamma-aminobutyric acid metabolism (2019), J. Inherit. Metab. Dis., 42, 1030-1039 .